Menaquinone biosynthesis in Bacteroides fragilis (strain ATCC 25285 / DSM 2151 / CCUG 4856 / JCM 11019 / LMG 10263 / NCTC 9343 / Onslow / VPI 2553 / EN-2)

Class: Quinol/quinone metabolism

Member: 2-succinyl-5-enolpyruvyl-6-hydroxy-3-cyclohexene-1-carboxylate synthase, gene menD (BF1301), UniProt Q5LFS5, EC 2.2.1.9
  isochorismate + 2-oxoglutarate + H(+) = 5-enolpyruvoyl-6-hydroxy-2-succinyl-cyclohex-3-ene-1-carboxylate + CO2 [RHEA:25593]
  Cofactors: Mg(2+), Mn(2+), thiamine diphosphate
  Function: Catalyzes the thiamine diphosphate-dependent decarboxylation of 2-oxoglutarate and the subsequent addition of the resulting succinic semialdehyde-thiamine pyrophosphate anion to isochorismate to yield 2-succinyl-5-enolpyruvyl-6-hydroxy-3-cyclohexene-1-carboxylate (SEPHCHC).
  Evidence for the pathway: by sequence model

Sub-pathway: menaquinol from 1,4-dihydroxy-2-naphthoate
Step 2 of 2: Demethylmenaquinone methyltransferase, gene menG (BF0839), UniProt Q5LH04, EC 2.1.1.163
  a 2-demethylmenaquinol + S-adenosyl-L-methionine = a menaquinol + S-adenosyl-L-homocysteine + H(+) [RHEA:42640]
  Function: Methyltransferase required for the conversion of demethylmenaquinol (DMKH2) to menaquinol (MKH2).
  Evidence for the pathway: by sequence model
